Regulator: TNKS (tankyrase)
Species: Homo sapiens
Database: CollecTRI2
Regulator class: candidate transcription cofactor
Content: signed links from curated resources and from text mining of abstracts (ExTRI2); counts in brackets are statements of an increase or a decrease

Activated targets (14):
- PGK1 (phosphoglycerate kinase 1): ExTRI2; PMID 1861986
- ALDH1A1 (aldehyde dehydrogenase 1 family member A1): ExTRI2; PMID 34941945
- PRKDC (protein kinase, DNA-activated, catalytic subunit): ExTRI2; PMID 21037379
- PC (pyruvate carboxylase): ExTRI2; PMID 30915350
- YAP1 (Yes1 associated transcriptional regulator): ExTRI2 (2 up, 0 down); PMID 26456820, 27231341
- SLC2A4 (solute carrier family 2 member 4): ExTRI2; PMID 29669812, 17059388
- LEP (leptin): ExTRI2; PMID 19651815
- KCNJ6 (potassium inwardly rectifying channel subfamily J member 6): ExTRI2; PMID 34941945
- TXK (TXK tyrosine kinase): ExTRI2 (2 up, 0 down); PMID 31907221
- KIT (KIT proto-oncogene, receptor tyrosine kinase): ExTRI2 (3 up, 0 down); PMID 31907221
- FUS (FUS DNA/RNA binding protein): ExTRI2; PMID 35182479
- PROM1 (prominin 1): ExTRI2; PMID 24789807
- NUMA1 (nuclear mitotic apparatus protein 1): ExTRI2; PMID 16212557, 16244666, 27070088, 16076287
- CTNNB1 (catenin beta 1): ExTRI2 (4 up, 1 down); PMID 35411247, 26246473, 22203675, 30792381, 32393760

Repressed targets (19):
- ADIPOQ (adiponectin, C1Q and collagen domain containing): ExTRI2 (0 up, 3 down); PMID 26631215
- AXIN1 (axin 1): ExTRI2 (2 up, 10 down); PMID 33811251, 30546421, 21799911, 26729153, 32668092, 23144924, 25327252, 27499439 and 5 more
- AXIN2 (axin 2): ExTRI2 (0 up, 3 down); PMID 27482906, 33811251, 21799911, 23144924, 21706018
- HECTD1 (HECT domain E3 ubiquitin protein ligase 1): ExTRI2; PMID 29263426
- NKD1 (NKD inhibitor of Wnt signaling pathway 1): ExTRI2; PMID 29263426
- NKD2 (NKD inhibitor of Wnt signaling pathway 2): ExTRI2; PMID 29263426
- NR0B2 (nuclear receptor subfamily 0 group B member 2): ExTRI2; PMID 34941945
- PARP1 (poly(ADP-ribose) polymerase 1): ExTRI2; PMID 22645305
- PPARGC1A (PPARG coactivator 1 alpha): ExTRI2; PMID 32317752
- PRKAA1 (protein kinase AMP-activated catalytic subunit alpha 1): ExTRI2; PMID 31554794
- RAB11A (RAB11A, member RAS oncogene family): ExTRI2 (0 up, 3 down); PMID 34128958
- RNF146 (ring finger protein 146): ExTRI2; PMID 21799911
- SH3BP2 (SH3 domain binding protein 2): ExTRI2 (0 up, 4 down); PMID 36948987, 33028869, 30813388
- SH3BP5 (SH3 domain binding protein 5): ExTRI2; PMID 34128958
- SH3BP5L (SH3 binding domain protein 5 like): ExTRI2; PMID 34128958
- SLC2A1 (solute carrier family 2 member 1): ExTRI2; PMID 37579983
- STK11 (serine/threonine kinase 11): ExTRI2; PMID 31554794
- TERF1 (telomeric repeat binding factor 1): ExTRI2 (0 up, 4 down); PMID 35557584, 18221737, 15000677, 11069113, 31806370, 20696165, 15133513, 17433040 and 4 more
- USP34 (ubiquitin specific peptidase 34): ExTRI2; PMID 21383061

Targets with no sign in the literature, given a positive sign by the database's default rules (19):
- RAD54L (RAD54 like): ExTRI2; PMID 22153077
- TERT (telomerase reverse transcriptase): ExTRI2; PMID 35557584
- INS (insulin): ExTRI2; PMID 37199320
- BABAM1 (BRISC and BRCA1 A complex member 1): ExTRI2; PMID 22153077
- AMOT (angiomotin): ExTRI2; PMID 30546421, 27521426, 37938264
- NELFE (negative elongation factor complex member E): ExTRI2; PMID 29604130
- CPAP (centrosome assembly and centriole elongation protein): ExTRI2; PMID 22699936
- AKT1 (AKT serine/threonine kinase 1): ExTRI2; PMID 30546421
- DISC1 (DISC1 scaffold protein): ExTRI2; PMID 22153077
- STRN (striatin): ExTRI2; PMID 22153077, 30592649
- FAT4 (FAT atypical cadherin 4): ExTRI2; PMID 22153077
- TARDBP (TAR DNA binding protein): ExTRI2; PMID 33387887
- BLZF1 (basic leucine zipper nuclear factor 1): ExTRI2; PMID 21478859, 34876695
- PTEN (phosphatase and tensin homolog): ExTRI2; PMID 30546421
- LNPEP (leucyl and cystinyl aminopeptidase): ExTRI2; PMID 10988299
- CDKN1A (cyclin dependent kinase inhibitor 1A): ExTRI2; PMID 36383218
- BCR (BCR activator of RhoGEF and GTPase): ExTRI2; PMID 22153077
- HEPACAM2 (HEPACAM family member 2): ExTRI2; PMID 22864114
- CASC3 (CASC3 exon junction complex subunit): ExTRI2; PMID 21478859
